germacrene A biosynthetic gene cluster (FunBGCs FBGC00448)

Organism: Coprinopsis cinerea okayama7#130
Core enzymes: TC (Class1)

Genes, in cluster order
- cop1 (CC1G_03587; XP_001832573.2; 345 aa, +): terpene synthase Cop1

References: PMID 19400802, doi:10.1111/j.1365-2958.2009.06717.x